Curated chemical-gene interactions, Comparative Toxicogenomics Database
Organism: Rattus norvegicus

The compound results in increased expression of protein:
- Nos3 (PMID 14871415)

The compound results in decreased expression of protein:
- Tnf (PMID 21439372)

Interactions in context:
- the compound inhibits the reaction [[Streptozocin co-treated with Cholesterol, Dietary] results in increased secretion of ALB protein] (PMID 14871415)
- the compound inhibits the reaction [Acetic Acid results in increased expression of CASP3 protein] (PMID 32045587)
- the compound inhibits the reaction [[Niacinamide co-treated with Streptozocin] results in decreased activity of CAT protein] (PMID 20307516)
- the compound inhibits the reaction [[Streptozocin co-treated with Niacinamide] results in decreased activity of CAT protein] (PMID 21439372)
- the compound inhibits the reaction [Streptozocin results in decreased activity of CAT protein] (PMID 20643114)
- the compound inhibits the reaction [Streptozocin results in decreased activity of G6PD protein] (PMID 28330423)
- the compound inhibits the reaction [[Streptozocin co-treated with Niacinamide] results in decreased expression of GCLC mRNA] (PMID 21439372)
- the compound inhibits the reaction [[Streptozocin co-treated with Niacinamide] results in decreased expression of GCLC protein] (PMID 21439372)
- the compound inhibits the reaction [[Streptozocin co-treated with Niacinamide] results in decreased activity of GLO1 protein] (PMID 21439372)
- the compound inhibits the reaction [[Niacinamide co-treated with Streptozocin] results in decreased activity of GSR protein] (PMID 20307516)
- the compound inhibits the reaction [[Streptozocin co-treated with Niacinamide] results in decreased activity of GSR protein] (PMID 21439372)
- the compound inhibits the reaction [[Streptozocin co-treated with Niacinamide] results in decreased expression of GSTM3 mRNA] (PMID 21439372)
- the compound inhibits the reaction [[Streptozocin co-treated with Niacinamide] results in decreased expression of HMOX1 protein] (PMID 21439372)
- the compound inhibits the reaction [Acetic Acid results in increased expression of ICAM1 protein] (PMID 32045587)
- the compound inhibits the reaction [[Streptozocin co-treated with Cholesterol, Dietary] results in increased expression of ICAM1 protein] (PMID 14871415)
- the compound inhibits the reaction [Acetic Acid results in decreased expression of IL10 protein] (PMID 32045587)
- the compound inhibits the reaction [[Niacinamide co-treated with Streptozocin] results in increased expression of IL1B protein] (PMID 20307516)
- the compound inhibits the reaction [[Streptozocin co-treated with Niacinamide] results in increased expression of IL1B protein] (PMID 21439372)
- the compound inhibits the reaction [Streptozocin results in increased expression of IL1B protein] (PMID 20643114)
- the compound inhibits the reaction [Acetic Acid results in increased expression of IL6 protein] (PMID 32045587)
- the compound inhibits the reaction [[Niacinamide co-treated with Streptozocin] results in increased expression of IL6 protein] (PMID 20307516)
- the compound inhibits the reaction [[Streptozocin co-treated with Niacinamide] results in increased expression of IL6 protein] (PMID 21439372)
- the compound inhibits the reaction [Streptozocin results in increased expression of IL6 protein] (PMID 20643114)
- the compound inhibits the reaction [Streptozocin results in decreased expression of and results in decreased secretion of INS1 protein] (PMID 28330423)
- the compound inhibits the reaction [Streptozocin results in decreased expression of INS1 protein] (PMID 28625491)
- the compound inhibits the reaction [[Streptozocin co-treated with Niacinamide] results in increased expression of KEAP1 mRNA] (PMID 21439372)
- the compound inhibits the reaction [[Streptozocin co-treated with Niacinamide] results in increased expression of KEAP1 protein] (PMID 21439372)
- the compound inhibits the reaction [Acetic Acid results in increased phosphorylation of MAPK1 protein] (PMID 32045587)
- the compound inhibits the reaction [Acetic Acid results in increased phosphorylation of MAPK3 protein] (PMID 32045587)
- the compound inhibits the reaction [Acetic Acid results in increased phosphorylation of MAPK8 protein] (PMID 32045587)
- the compound inhibits the reaction [Acetic Acid results in increased activity of MPO protein] (PMID 32045587)
- the compound inhibits the reaction [[Streptozocin co-treated with Cholesterol, Dietary] results in increased expression of NCF1 protein] (PMID 14871415)
- the compound inhibits the reaction [[Streptozocin co-treated with Niacinamide] results in decreased expression of NFE2L2 mRNA] (PMID 21439372)
- the compound inhibits the reaction [[Streptozocin co-treated with Niacinamide] results in decreased expression of NFE2L2 protein] (PMID 21439372)
- the compound inhibits the reaction [Acetic Acid results in decreased expression of PPARG protein] (PMID 32045587)
- the compound inhibits the reaction [[Niacinamide co-treated with Streptozocin] results in increased expression of RELA protein] (PMID 20307516)
- the compound inhibits the reaction [[Streptozocin co-treated with Niacinamide] results in increased expression of RELA protein] (PMID 21439372)
- the compound inhibits the reaction [Streptozocin results in increased expression of RELA protein] (PMID 20643114)
- the compound inhibits the reaction [[Streptozocin co-treated with Cholesterol, Dietary] results in decreased expression of SOD2 protein] (PMID 14871415)
- the compound inhibits the reaction [[Niacinamide co-treated with Streptozocin] results in increased expression of TNF protein] (PMID 20307516)
- the compound inhibits the reaction [Streptozocin results in increased expression of TNF protein] (PMID 20643114)

Effects on cell and tissue processes:
- the compound inhibits the reaction [Streptozocin results in increased drinking behavior] (PMID 28330423)
- the compound inhibits the reaction [Streptozocin results in increased eating behavior] (PMID 28330423)
- the compound inhibits the reaction [[Streptozocin results in increased positive regulation of phosphatase activity] which results in increased glucose-6-phosphatase activity], in Kidney (PMID 28330423)
- the compound inhibits the reaction [[Streptozocin results in increased positive regulation of phosphatase activity] which results in increased glucose-6-phosphatase activity], in Liver (PMID 28330423)
- the compound inhibits the reaction [[Acetic Acid affects glutathione biosynthetic process] which results in decreased abundance of Glutathione], in Colon (PMID 32045587)
- the compound inhibits the reaction [Acetic Acid results in increased inflammatory response], in Colon (PMID 32045587)
- the compound inhibits the reaction [[Acetic Acid affects lipid catabolic process] which results in increased abundance of Malondialdehyde], in Colon (PMID 32045587)
- the compound inhibits the reaction [Acetic Acid results in increased necrotic cell death], in Colon (PMID 32045587)
- the compound inhibits the reaction [Streptozocin results in increased negative regulation of hexokinase activity], in Liver (PMID 28330423)
- the compound inhibits the reaction [Streptozocin results in increased positive regulation of fructose 1,6-bisphosphate 1-phosphatase activity], in Kidney (PMID 28330423)
- the compound inhibits the reaction [Streptozocin results in increased positive regulation of fructose 1,6-bisphosphate 1-phosphatase activity], in Liver (PMID 28330423)
- the compound promotes the reaction [Glucose results in increased positive regulation of insulin secretion involved in cellular response to glucose stimulus], in Insulin-Secreting Cells, Cell Line, Tumor (PMID 35270128)
- the compound inhibits the reaction [Streptozocin results in increased positive regulation of phosphatase activity], in Kidney (PMID 28330423)
- the compound inhibits the reaction [Streptozocin results in increased positive regulation of phosphatase activity], in Liver (PMID 28330423)
- the compound results in decreased response to oxidative stress (PMID 18380531)
- the compound inhibits the reaction [Acetic Acid results in decreased superoxide dismutase activity], in Colon (PMID 32045587)
- the compound promotes the reaction [Nitric Oxide results in increased vasodilation], in Cardiovascular System (PMID 18380531)

Compound: Gliclazide (MeSH D005907)
